Nucleolar RNA helicase 2 (gene DDX21, UniProt Q9NR30, HMDBP11665, locus 10q21); also called DEAD box protein 21, Gu-alpha, Nucleolar RNA helicase Gu, Nucleolar RNA helicase II, RH II/Gu

Organism: Homo sapiens
EC: 3.6.4.13
Specific function: Can unwind double-stranded RNA (helicase) and can fold or introduce a secondary structure to a single-stranded RNA (foldase). Functions as cofactor for JUN-activated transcription. Involved in rRNA processing.
Domains: GUCT (PF08152)

Associated metabolites:
Adenosine triphosphate; Water; ADP; Phosphate

Gene Ontology:
Biological process: response to virus; response to exogenous dsRNA
Cellular component: nucleolus
Molecular function: ATP binding; double-stranded RNA binding; ATP-dependent RNA helicase activity